One subsystem of iJN1463, a genome-scale metabolic model of Pseudomonas putida KT2440: 6 reactions and 4 genes.

1. Nucleoside-triphosphatase (ITP), EC 3.6.1.5
   H2O + ITP -> H+ + IDP + Phosphate  (cytosol)
   Genes: rsgA [PP_4903]

2. Nucleoside-triphosphatase (GTP), EC 3.6.1.5, 3.6.5.5, 3.6.1.15, 3.6.5.3, 3.6.5.1, 3.6.5.2, 3.6.5.6, 3.6.5.4
   GTP + H2O -> GDP + H+ + Phosphate  (cytosol)
   Genes: rsgA [PP_4903] or zinU [PP_4639] or hflX [PP_4893]

3. Nucleoside-triphosphatase (CTP), EC 3.6.1.5, 3.6.1.15
   CTP + H2O -> CDP + H+ + Phosphate  (cytosol)
   Genes: rsgA [PP_4903]

4. Nucleoside triphosphate pyrophosphorylase (ditp), EC 3.6.1.66, 3.6.1.-
   DITP(4-) + H2O -> DIMP C10H12N4O7P + H+ + Diphosphate  (cytosol)
   Genes: rdgB [PP_5100]

5. Nucleoside triphosphate pyrophosphorylase (xtp), EC 3.6.1.66, 3.6.1.-
   H2O + XTP -> H+ + Diphosphate + Xanthosine 5'-phosphate  (cytosol)
   Genes: rdgB [PP_5100]

6. Nucleoside triphosphate pyrophosphorylase (itp), EC 3.6.1.8, 3.6.1.-, 3.6.1.9
   H2O + ITP -> H+ + IMP + Diphosphate  (cytosol)
   Genes: rdgB [PP_5100]

Subsystem: Nucleotide Salvage Pathway